PDE3B signalling

Organism: Homo sapiens
Source: Reactome R-HSA-165160

AKT (PKB) is recruited to the plasma membrane by binding phosphatidylinositol (3,4,5)-trisphosphate (PIP3). AKT is then activated by phosphorylation. Activated AKT in turn phosphorylates Phosphodiesterase 3B (PDE3B) which hydrolyzes 3',5'-cyclic AMP (cAMP) (reviewed in Manning and Toker 2017).
References, PMID: 28431241

Parent pathway: PKB-mediated events

Steps in order:

Reaction 1: p-T309,S474-AKT2:PIP3 phosphorylates PDE3B
Reaction: 2 ATP + PDE3B -> 2 ADP + p-S295-PDE3B
Location: cytosol
Catalyst: p-T309,S474-AKT2:PIP3 [plasma membrane], protein serine/threonine kinase activity (EC 2.7.11.-)
Based on work done in mouse with AKT1, AKT2 is predicted to phosphorylate PDE3B downstream of insulin signaling (Wijknader et al, 1998; Kitamura et al, 1999; Ahmad et al, 2000; reviewed in Degerman et al, 2011).
Where:
  p-S295-PDE3B: with O-phospho-L-serine at 295
  p-T309,S474-AKT2:PIP3 = complex of PIP3, p-T309,S474-AKT2
  PIP3 = 1-phosphatidyl-1D-myo-inositol 3,4,5-trisphosphate(7-)
  p-T309,S474-AKT2: with O-phospho-L-threonine at 309, O-phospho-L-serine at 474
References, PMID: 9421418, 10454575, 10779773, 22001403
Follows, from another pathway: PDPK1 phosphorylates AKT2 (in Activation of PKB)
Next: step 2

Reaction 2: p-S295-PDE3B hydrolyses cAMP to AMP
Reaction: cAMP + H2O -> AMP
Location: cytosol
Catalyst: p-S295-PDE3B, 3',5'-cyclic-nucleotide phosphodiesterase activity (EC 3.1.4.17)
PDE3B hydrolyzes cAMP to AMP downstream of insulin signaling to regulate energy homeostasis (Marganiello et al, 1995; Degerman et al, 1997; Degerman et al, 2011; DiPilato et al, 2015).
Where:
  cAMP = 3',5'-cyclic AMP(1-)
References, PMID: 8562305, 26031333, 9102399, 22001403

Genes (2): AKT2, PDE3B